WASF2: innate immunity interactions
Curated in InnateDB. Organism: Homo sapiens.

- ZNF511 interacts with WASF2 (physical association). anti tag coimmunoprecipitation, epithelial cell, embryonic kidney cell line, PMID 26186194